anemonin
Mus musculus, Comparative Toxicogenomics Database, MeSH C028304

Interactions in context:
- anemonin inhibits the reaction [Lipopolysaccharides results in increased expression of NOS2 mRNA] (PMID 18281171)
- anemonin inhibits the reaction [Lipopolysaccharides results in increased expression of NOS2 protein] (PMID 18281171)
